Cysteine and methionine metabolism in Komagataella phaffii GS115
Subsystem of OptFlux repository model iLC915, a genome-scale metabolic model of Komagataella phaffii GS115. It holds 31 reactions and 29 genes.

1. L-serine hydro-lyase (adding hydrogen sulfide, L-cysteine-forming)
   Hydrogen sulfide_H2S + L-Serine_C3H7NO3 => L-Cysteine_C3H7NO2S + H2O_H2O  (cytoplasm)
   Genes: PAS_chr2-2_0137

2. L-Cysteine:oxygen oxidoreductase
   L-Cysteine_C3H7NO2S + Oxygen_O2 => 3-Sulfino-L-alanine_C3H7NO4S  (cytoplasm)
   Genes: PAS_chr2-2_0322

3. 3-Sulfino-L-alanine:2-oxoglutarate aminotransferase
   2-Oxoglutarate_C5H6O5 + 3-Sulfino-L-alanine_C3H7NO4S <=> L-Glutamate_C5H9NO4 + 3-Sulfinylpyruvate_C3H4O5S  (cytoplasm)
   Genes: PAS_chr1-1_0200 or PAS_chr4_0974

4. aminotransferase
   4-Methylthio-2-oxobutanoic acid_C5H8O3S + L-Glutamate_C5H9NO4 => 2-Oxoglutarate_C5H6O5 + L-Methionine_C5H11NO2S  (cytoplasm)
   Genes: PAS_chr1-4_0608 or PAS_chr4_0147

5. ATP:L-methionine S-adenosyltransferase
   H2O_H2O + L-Methionine_C5H11NO2S + ATP_C10H16N5O13P3 => Diphosphate_P2H4O7 + S-Adenosyl-L-methionine_C15H22N6O5S + Orthophosphate_H3PO4  (cytoplasm)
   Genes: PAS_chr3_0876

6. S-Adenosyl-L-methionine:L-homocysteine S-methyltransferase
   S-Adenosyl-L-methionine_C15H22N6O5S + L-Homocysteine_C4H9NO2S => S-Adenosyl-L-homocysteine_C14H20N6O5S + L-Methionine_C5H11NO2S  (cytoplasm)
   Genes: PAS_chr4_0664 or PAS_chr2-1_0160

7. S-Adenosyl-L-homocysteine hydrolase
   H2O_H2O + S-Adenosyl-L-homocysteine_C14H20N6O5S => L-Homocysteine_C4H9NO2S + Adenosine_C10H13N5O4  (cytoplasm)
   Genes: PAS_chr3_0890

8. 5-Methyltetrahydrofolate:L-homocysteine S-methyltransferase
   L-Homocysteine_C4H9NO2S + 5-Methyltetrahydrofolate_C20H25N7O6 => Tetrahydrofolate_C19H23N7O6 + L-Methionine_C5H11NO2S  (cytoplasm)
   Genes: PAS_chr4_0664

9. S-adenosyl-L-methionine carboxy-lyase
   S-Adenosyl-L-methionine_C15H22N6O5S + H+_H => S-Adenosylmethioninamine_C14H23N6O3S + CO2_CO2  (cytoplasm)
   Genes: PAS_chr2-1_0202

10. S-adenosylmethioninamine:putrescine 3-aminopropyltransferase
   S-Adenosylmethioninamine_C14H23N6O3S + Putrescine_C4H12N2 => 5'-Methylthioadenosine_C11H15N5O3S + Spermidine_C7H19N3  (cytoplasm)
   Genes: PAS_chr2-1_0885 or PAS_chr4_0648

11. Methylthioadenosine methylthioribohydrolase
   5'-Methylthioadenosine_C11H15N5O3S + H2O_H2O => Adenine_C5H5N5 + 5-Methylthio-D-ribose_C6H12O4S  (cytoplasm)

12. ATP:S5-methyl-5-thio-D-ribose 1-phosphotransferase
   5-Methylthio-D-ribose_C6H12O4S + ATP_C10H16N5O13P3 <=> ADP_C10H15N5O10P2 + S-Methyl-5-thio-D-ribose 1-phosphate_C6H13O7PS  (cytoplasm)

13. 5-Methylthio-5-deoxy-D-ribose-1-phosphate ketol-isomerase
   S-Methyl-5-thio-D-ribose 1-phosphate_C6H13O7PS => S-Methyl-5-thio-D-ribulose 1-phosphate_C6H13O7PS  (cytoplasm)
   Genes: PAS_chr1-4_0545

14. S-Methyl-5-thio-D-ribulose-1-phosphate hydro-lyase
   S-Methyl-5-thio-D-ribulose 1-phosphate_C6H13O7PS => H2O_H2O + 2,3-Diketo-5-methylthiopentyl-1-phosphate_C6H11O6PS  (cytoplasm)
   Genes: PAS_chr4_0280

15. 5-(methylthio)-2,3-dioxopentyl-phosphate phosphohydrolase (isomerizing)
   H2O_H2O + 2,3-Diketo-5-methylthiopentyl-1-phosphate_C6H11O6PS => Orthophosphate_H3PO4 + 1,2-Dihydroxy-5-(methylthio)pent-1-en-3-one_C6H10O3S  (cytoplasm)
   Genes: PAS_chr2-2_0446

16. 1,2-dihydroxy-5-(methylthio)pent-1-en-3-one:oxygen oxidoreductase
   Oxygen_O2 + 1,2-Dihydroxy-5-(methylthio)pent-1-en-3-one_C6H10O3S => 4-Methylthio-2-oxobutanoic acid_C5H8O3S + Formate_CH2O2  (cytoplasm)
   Genes: PAS_chr2-1_0422

17. L-cystathionine L-homocysteine-lyase (deaminating; pyruvate-forming)
   H2O_H2O + L-Cystathionine_C7H14N2O4S => NH3_NH3 + Pyruvate_C3H4O3 + L-Homocysteine_C4H9NO2S  (cytoplasm)
   Genes: PAS_chr2-1_0358

18. L-cystathionine cysteine-lyase (deaminating; 2-oxobutanoate-forming)
   H2O_H2O + L-Cystathionine_C7H14N2O4S <=> L-Cysteine_C3H7NO2S + NH3_NH3 + 2-Oxobutanoate_C4H6O3  (cytoplasm)
   Genes: PAS_chr1-4_0489

19. O-Acetyl-L-homoserine succinate-lyase (adding cysteine)
   L-Cysteine_C3H7NO2S + O-Acetyl-L-homoserine_C6H11NO4 => Acetate_C2H4O2 + L-Cystathionine_C7H14N2O4S  (cytoplasm)
   Genes: PAS_chr2-1_0752

20. non-enzymatic
   H2O_H2O + 3-Sulfinylpyruvate_C3H4O5S => Pyruvate_C3H4O3 + Sulfite_H2SO3  (cytoplasm)

21. S-adenosylmethioninamine:spermidine 3-aminopropyltransferase
   S-Adenosylmethioninamine_C14H23N6O3S + Spermidine_C7H19N3 => 5'-Methylthioadenosine_C11H15N5O3S + Spermine_C10H26N4  (cytoplasm)
   Genes: PAS_chr2-1_0885 or PAS_chr4_0648

22. 3-sulfolactate:NAD+ oxidoreductase
   3-Sulfopyruvate_C3H4O6S + NADH_C21H29N7O14P2 + H+_H <=> NAD+_C21H28N7O14P2 + 3-Sulfolactate_C3H6O6S  (cytoplasm)
   Genes: PAS_chr2-1_0360

23. Acetyl-CoA:L-homoserine O-acetyltransferase
   L-Homoserine_C4H9NO3 + Acetyl-CoA_C23H38N7O17P3S <=> CoA_C21H36N7O16P3S + O-Acetyl-L-homoserine_C6H11NO4  (mitochondria)
   Genes: PAS_chr2-1_0383

24. Acetyl-CoA:L-serine O-acetyltransferase
   L-Serine_C3H7NO3 + Acetyl-CoA_C23H38N7O17P3S => O-Acetyl-L-serine_C5H9NO4 + CoA_C21H36N7O16P3S  (cytoplasm)

25. O3-acetyl-L-serine:hydrogen-sulfide
   Hydrogen sulfide_H2S + O-Acetyl-L-serine_C5H9NO4 => Acetate_C2H4O2 + L-Cysteine_C3H7NO2S  (cytoplasm)
   Genes: PAS_chr1-3_0273

26. ATP:L-aspartate 4-phosphotransferase
   L-Aspartate_C4H7NO4 + ATP_C10H16N5O13P3 => ADP_C10H15N5O10P2 + 4-Phospho-L-aspartate_C4H8NO7P  (cytoplasm)
   Genes: PAS_chr4_0150

27. L-Aspartate-4-semialdehyde:NADP+ oxidoreductase (phosphorylating)
   4-Phospho-L-aspartate_C4H8NO7P + NADPH_C21H30N7O17P3 + H+_H => Orthophosphate_H3PO4 + NADP+_C21H29N7O17P3 + L-Aspartate 4-semialdehyde_C4H7NO3  (cytoplasm)
   Genes: PAS_chr3_0471

28. L-Homoserine:NAD+ oxidoreductase
   NADH_C21H29N7O14P2 + L-Aspartate 4-semialdehyde_C4H7NO3 + H+_H => NAD+_C21H28N7O14P2 + L-Homoserine_C4H9NO3  (cytoplasm)
   Genes: PAS_chr1-4_0049

29. Acetyl-CoA:L-homoserine O-acetyltransferase
   Acetyl-CoA_C23H38N7O17P3S + L-Homoserine_C4H9NO3 => CoA_C21H36N7O16P3S + O-Acetyl-L-homoserine_C6H11NO4  (cytoplasm)
   Genes: PAS_chr4_0865

30. O-acetyl-L-homoserine:hydrogen sulfide
   Hydrogen sulfide_H2S + O-Acetyl-L-homoserine_C6H11NO4 => Acetate_C2H4O2 + L-Homocysteine_C4H9NO2S  (cytoplasm)
   Genes: PAS_chr4_0330

31. O3-acetyl-L-serine:hydrogen-sulfide
   O-Acetyl-L-serine_C5H9NO4 + Hydrogen sulfide_H2S => Acetate_C2H4O2 + L-Cysteine_C3H7NO2S  (mitochondria)
   Genes: PAS_chr2-1_0862